Reaction: N(6),N(6),N(6)-trimethyl-L-lysine [side 1] = N(6),N(6),N(6)-trimethyl-L-lysine [side 2]
Mass and charge balanced. Transport between compartments.

The same reaction in each source database:
- BiGG: N6,N6,N6-Trimethyl-L-lysine [model boundary] = N6,N6,N6-Trimethyl-L-lysine [extracellular]
- BiGG: N6,N6,N6-Trimethyl-L-lysine [extracellular] = N6,N6,N6-Trimethyl-L-lysine [cytosol]
- BiGG: N6,N6,N6-Trimethyl-L-lysine [cytosol] = N6,N6,N6-Trimethyl-L-lysine [endoplasmic reticulum]
- BiGG: N6,N6,N6-Trimethyl-L-lysine [mitochondrion] = N6,N6,N6-Trimethyl-L-lysine [cytosol]
- VMH: N6,N6,N6-Trimethyl-L-lysine [cytosol] => N6,N6,N6-Trimethyl-L-lysine [extracellular]
- VMH: N6,N6,N6-Trimethyl-L-lysine [endoplasmic reticulum] => N6,N6,N6-Trimethyl-L-lysine [cytosol]

Names: Exchange of N6, N6, N6-Trimethyl-L-Lysine; Transport of N6, N6, N6-Trimethyl-L-Lysine, Diffusion; Trimethyl-L-lysine transport (ER to cytosol); Trimethyl lysine transport (Cytosol to mitochondria)

Source identifiers: BiGG EX_tmlys_e, BiGG TMLYStd, BiGG TMLYSter, BiGG TMLt_m, VMH TMLYStd, VMH TMLYSter
MetaNetX MNXR104900
